Text mining of the figure suggests these Homo sapiens genes: PCNA, FEN1, LIG1

Caption: Long-patch BER pathway. The black star represents a 5′ end modification that is not a substrate for the lyase activity of POLβ. In this scenario, or in situations of low intracellular ATP concentration where ligation is impeded, strand-displacement synthesis is carried out by POLβ, or one of the replication-associated polymerases, POLε or POLδ, to generate a 5′ flap structure. This structure is processed by FEN1, and repair is completed, likely in cooperation with its interacting protein partners proliferating cell nuclear antigen (PCNA) and LIG1.
Paper: Base excision repair capacity in informing healthspan. Boris M. Brenerman, et al. Carcinogenesis. 2014 Dec;35(12):2643-2652. PMC4247524, F2
Pathway figure: Long-patch BER pathway
